Novel therapeutic approaches for disease-modification of epileptogenesis for curing epilepsy
Novel therapeutic approaches for disease-modification of epileptogenesis for curing epilepsy. Bryan L. Clossen, et al. Biochim Biophys Acta. ;1863(6):1519-1538. PMC5474195, Figure 2

mTOR mediates a number of developmental processes including neurogenesis and cellular proliferation and migration. It is also involved in a handful of more specific processes related to epilepsy, such as axonal sprouting, axonal regeneration, dendritic development, and structural microtubule dynamics. mTOR signaling indirectly influences neuronal excitability through modulation of synaptic structure and plasticity.

Candidate Homo sapiens genes, from OCR of the figure and alias matching: PTEN, PDK1, RHEB, CTNNB1, EIF4E
